Acetaminophen (part 5 of 8)
Homo sapiens, Comparative Toxicogenomics Database, MeSH D000082

- Chlorogenic Acid inhibits the reaction [Acetaminophen results in decreased expression of HMOX1 protein] (PMID 29136249)
- pyrazolanthrone inhibits the reaction [Quercetin inhibits the reaction [Acetaminophen results in decreased expression of HMOX1 mRNA]] (PMID 25881548)
- Quercetin inhibits the reaction [Acetaminophen results in decreased expression of HMOX1 mRNA] (PMID 25881548)
- N-acetylsphingosine promotes the reaction [Acetaminophen results in decreased expression of HNF1A mRNA] (PMID 31385618, 33959992)
- N-acetylsphingosine promotes the reaction [Acetaminophen results in decreased expression of HNF1A protein] (PMID 31385618, 33959992)
- oltipraz inhibits the reaction [Acetaminophen results in decreased expression of HNF1A mRNA] (PMID 31385618, 33959992)
- oltipraz inhibits the reaction [Acetaminophen results in decreased expression of HNF1A protein] (PMID 31385618, 33959992)
- pyrazolanthrone inhibits the reaction [Acetaminophen results in decreased expression of HNF1A mRNA] (PMID 33959992)
- pyrazolanthrone inhibits the reaction [Acetaminophen results in decreased expression of HNF1A protein] (PMID 33959992)
- [Acetaminophen co-treated with Glycochenodeoxycholic Acid co-treated with Deoxycholic Acid co-treated with Chenodeoxycholic Acid co-treated with Glycodeoxycholic Acid co-treated with Glycocholic Acid] results in decreased expression of HNMT mRNA (PMID 34589561)
- [Glycochenodeoxycholic Acid co-treated with Deoxycholic Acid co-treated with Chenodeoxycholic Acid co-treated with Glycodeoxycholic Acid co-treated with Glycocholic Acid co-treated with Acetaminophen] results in decreased expression of HPX mRNA (PMID 33819548)
- [Acetaminophen co-treated with Glycochenodeoxycholic Acid co-treated with Deoxycholic Acid co-treated with Chenodeoxycholic Acid co-treated with Glycodeoxycholic Acid co-treated with Glycocholic Acid] results in decreased expression of HSD17B6 mRNA (PMID 34589561)
- [Glycochenodeoxycholic Acid co-treated with Deoxycholic Acid co-treated with Chenodeoxycholic Acid co-treated with Glycodeoxycholic Acid co-treated with Glycocholic Acid co-treated with Acetaminophen] results in decreased expression of HSD3B7 mRNA (PMID 33819548)
- [Glycochenodeoxycholic Acid co-treated with Deoxycholic Acid co-treated with Chenodeoxycholic Acid co-treated with Glycodeoxycholic Acid co-treated with Glycocholic Acid co-treated with Acetaminophen] results in decreased expression of IFI27 mRNA (PMID 33819548)
- [Acetaminophen co-treated with Ionomycin co-treated with Tetradecanoylphorbol Acetate] results in increased expression of IFNG mRNA (PMID 29594315)
- [Acetaminophen co-treated with Glycochenodeoxycholic Acid co-treated with Deoxycholic Acid co-treated with Chenodeoxycholic Acid co-treated with Glycodeoxycholic Acid co-treated with Glycocholic Acid] results in increased expression of IFRD1 mRNA (PMID 34589561)
- [Glycochenodeoxycholic Acid co-treated with Deoxycholic Acid co-treated with Chenodeoxycholic Acid co-treated with Glycodeoxycholic Acid co-treated with Glycocholic Acid co-treated with Acetaminophen] results in decreased expression of IGFBP1 mRNA (PMID 33819548)
- [Acetaminophen co-treated with Glycochenodeoxycholic Acid co-treated with Deoxycholic Acid co-treated with Chenodeoxycholic Acid co-treated with Glycodeoxycholic Acid co-treated with Glycocholic Acid] results in increased expression of IGFBP3 mRNA (PMID 34589561)
- Acetaminophen affects the reaction [[Ionomycin co-treated with Tetradecanoylphorbol Acetate] results in increased secretion of IL10 protein] (PMID 29777833)
- [Acetaminophen co-treated with Lipopolysaccharides] results in increased expression of IL10RA mRNA (PMID 31059760)
- [Acetaminophen co-treated with Lipopolysaccharides] results in increased expression of IL10RB mRNA (PMID 31059760)
- [Acetaminophen co-treated with Lipopolysaccharides] affects the expression of IL18 mRNA (PMID 31059760)
- [Acetaminophen co-treated with Lipopolysaccharides] results in increased expression of IL18BP mRNA (PMID 31059760)
- [Acetaminophen co-treated with Lipopolysaccharides] results in increased expression of IL18R1 mRNA (PMID 31059760)
- [Acetaminophen co-treated with Lipopolysaccharides] results in increased expression of IL18RAP mRNA (PMID 31059760)
- [Acetaminophen co-treated with Lipopolysaccharides] results in increased expression of IL1B mRNA (PMID 31059760)
- Acetaminophen inhibits the reaction [IL1B protein results in increased abundance of Dinoprostone] (PMID 12512699)
- Acetaminophen inhibits the reaction [IL1B protein results in increased activity of PTGS2 protein] (PMID 15705740)
- Acetaminophen promotes the reaction [IL1B protein results in increased activity of PTGS2 protein] (PMID 15705740)
- Acetylcysteine inhibits the reaction [Acetaminophen results in increased expression of IL1B mRNA] (PMID 26801986)
- carvacrol inhibits the reaction [Acetaminophen results in increased expression of IL1B mRNA] (PMID 26801986)
- tert-Butylhydroperoxide inhibits the reaction [Acetaminophen inhibits the reaction [Calcimycin promotes the reaction [IL1B protein results in increased activity of PTGS2 protein]]] (PMID 15705740)
- Thymol inhibits the reaction [Acetaminophen results in increased expression of IL1B mRNA] (PMID 26801986)
- [Glycochenodeoxycholic Acid co-treated with Deoxycholic Acid co-treated with Chenodeoxycholic Acid co-treated with Glycodeoxycholic Acid co-treated with Glycocholic Acid co-treated with Acetaminophen] results in increased expression of IL1R1 mRNA (PMID 33819548)
- [Acetaminophen co-treated with Lipopolysaccharides] results in decreased expression of IL1R2 mRNA (PMID 31059760)
- [Acetaminophen co-treated with Lipopolysaccharides] results in decreased expression of IL1RAP mRNA (PMID 31059760)
- [Acetaminophen co-treated with Lipopolysaccharides] affects the expression of IL1RN mRNA (PMID 31059760)
- [Acetaminophen co-treated with Ionomycin co-treated with Tetradecanoylphorbol Acetate] results in increased expression of IL2 mRNA (PMID 29594315)
- [Acetaminophen co-treated with Lipopolysaccharides] results in increased expression of IL32 mRNA (PMID 31059760)
- IL33 protein affects the reaction [Acetaminophen results in decreased phosphorylation of MTOR protein] (PMID 33887374)
- [Acetaminophen co-treated with Lipopolysaccharides] results in increased expression of IL4R mRNA (PMID 31059760)
- Acetaminophen affects the reaction [[Ionomycin co-treated with Tetradecanoylphorbol Acetate] results in increased secretion of IL6 protein] (PMID 29777833)
- Acetaminophen promotes the reaction [Mustard Gas results in increased secretion of IL6 protein] (PMID 31048000)
- [Lipopolysaccharides co-treated with Acetaminophen] affects the secretion of IL6 protein (PMID 31059760)
- [Acetaminophen co-treated with Lipopolysaccharides] results in increased expression of IL6R mRNA (PMID 31059760)
- [Acetaminophen co-treated with Lipopolysaccharides] results in increased expression of IL6ST mRNA (PMID 31059760)
- [Dietary Carbohydrates co-treated with Acetaminophen] results in increased expression of IMPDH1 mRNA (PMID 17093179)
- INS protein affects the reaction [Acetaminophen results in decreased abundance of Glutathione] (PMID 26739624)
- INS protein inhibits the reaction [Acetaminophen results in decreased abundance of Adenosine Triphosphate] (PMID 26739624)
- [Acetaminophen co-treated with Lipopolysaccharides] results in increased expression of IRAK2 mRNA (PMID 31059760)
- [Acetaminophen co-treated with Lipopolysaccharides] results in decreased expression of ISCU mRNA (PMID 31059760)
- JTB gene polymorphism affects the susceptibility to Acetaminophen (PMID 26104854)
- [Glycochenodeoxycholic Acid co-treated with Deoxycholic Acid co-treated with Chenodeoxycholic Acid co-treated with Glycodeoxycholic Acid co-treated with Glycocholic Acid co-treated with Acetaminophen] results in increased expression of JUN mRNA (PMID 33819548)
- N-acetylsphingosine promotes the reaction [Acetaminophen results in increased phosphorylation of JUN protein] (PMID 33959992)
- oltipraz inhibits the reaction [Acetaminophen results in increased phosphorylation of JUN protein] (PMID 33959992)
- pyrazolanthrone inhibits the reaction [Acetaminophen results in increased phosphorylation of JUN protein] (PMID 33959992)
- [Acetaminophen co-treated with Glycochenodeoxycholic Acid co-treated with Deoxycholic Acid co-treated with Chenodeoxycholic Acid co-treated with Glycodeoxycholic Acid co-treated with Glycocholic Acid] results in decreased expression of KCNJ16 mRNA (PMID 34589561)
- [Acetaminophen co-treated with Glycochenodeoxycholic Acid co-treated with Deoxycholic Acid co-treated with Chenodeoxycholic Acid co-treated with Glycodeoxycholic Acid co-treated with Glycocholic Acid] results in increased expression of KITLG mRNA (PMID 34589561)
- [Dietary Carbohydrates co-treated with Acetaminophen] results in decreased expression of KLRD1 mRNA (PMID 17093179)
- [Dietary Carbohydrates co-treated with Acetaminophen] results in decreased expression of KLRF1 mRNA (PMID 17093179)
- KRT18 protein results in decreased susceptibility to Acetaminophen (PMID 8770877)
- KYAT3 gene polymorphism affects the susceptibility to Acetaminophen (PMID 26104854)
- [Glycochenodeoxycholic Acid co-treated with Deoxycholic Acid co-treated with Chenodeoxycholic Acid co-treated with Glycodeoxycholic Acid co-treated with Glycocholic Acid co-treated with Acetaminophen] results in decreased expression of KYNU mRNA (PMID 33819548)
- LAGE3 gene polymorphism affects the susceptibility to Acetaminophen (PMID 26104854)
- [Acetaminophen co-treated with Lipopolysaccharides] results in decreased expression of LARS2 mRNA (PMID 31059760)
- [Glycochenodeoxycholic Acid co-treated with Deoxycholic Acid co-treated with Chenodeoxycholic Acid co-treated with Glycodeoxycholic Acid co-treated with Glycocholic Acid co-treated with Acetaminophen] results in decreased expression of LBP mRNA (PMID 33819548)
- [Acetaminophen co-treated with Glycochenodeoxycholic Acid co-treated with Deoxycholic Acid co-treated with Chenodeoxycholic Acid co-treated with Glycodeoxycholic Acid co-treated with Glycocholic Acid] results in increased expression of LCN2 mRNA (PMID 34589561)
- acetyl-aspartyl-glutamyl-valyl-aspartal inhibits the reaction [Acetaminophen results in decreased activity of LDHA protein] (PMID 38042273)
- Fomepizole inhibits the reaction [Acetaminophen results in decreased activity of LDHA protein] (PMID 38042273)
- ursodoxicoltaurine inhibits the reaction [Acetaminophen results in decreased activity of LDHA protein] (PMID 38042273)
- [Dietary Carbohydrates co-treated with Acetaminophen] results in decreased expression of LDHB mRNA (PMID 17093179)
- Acetaminophen promotes the reaction [Cholesterol, LDL binds to LDLR protein] (PMID 10395027)
- Acetaminophen promotes the reaction [[Cholesterol, LDL binds to LDLR protein] which results in increased degradation of Cholesterol, LDL] (PMID 10395027)
- [Glycochenodeoxycholic Acid co-treated with Deoxycholic Acid co-treated with Chenodeoxycholic Acid co-treated with Glycodeoxycholic Acid co-treated with Glycocholic Acid co-treated with Acetaminophen] results in decreased expression of LDLR mRNA (PMID 33819548)
- [Dietary Carbohydrates co-treated with Acetaminophen] results in decreased expression of LEF1 mRNA (PMID 17093179)
- [Glycochenodeoxycholic Acid co-treated with Deoxycholic Acid co-treated with Chenodeoxycholic Acid co-treated with Glycodeoxycholic Acid co-treated with Glycocholic Acid co-treated with Acetaminophen] results in decreased expression of LIPC mRNA (PMID 33819548)
- [Acetaminophen co-treated with Glycochenodeoxycholic Acid co-treated with Deoxycholic Acid co-treated with Chenodeoxycholic Acid co-treated with Glycodeoxycholic Acid co-treated with Glycocholic Acid] results in increased expression of LMO4 mRNA (PMID 34589561)
- LONP1 gene polymorphism affects the susceptibility to Acetaminophen (PMID 26104854)
- [Acetaminophen co-treated with Lipopolysaccharides] affects the expression of LTA mRNA (PMID 31059760)
- LTA polymorphism affects the susceptibility to Acetaminophen (PMID 9696492)
- [Acetaminophen co-treated with Lipopolysaccharides] results in increased expression of LTB mRNA (PMID 31059760)
- [Glycochenodeoxycholic Acid co-treated with Deoxycholic Acid co-treated with Chenodeoxycholic Acid co-treated with Glycodeoxycholic Acid co-treated with Glycocholic Acid co-treated with Acetaminophen] results in decreased expression of LY96 mRNA (PMID 33819548)
- [Acetaminophen co-treated with Lipopolysaccharides] affects the expression of LYRM4 mRNA (PMID 31059760)
- [Glycochenodeoxycholic Acid co-treated with Deoxycholic Acid co-treated with Chenodeoxycholic Acid co-treated with Glycodeoxycholic Acid co-treated with Glycocholic Acid co-treated with Acetaminophen] results in increased expression of MAF mRNA (PMID 33819548)
- [Glycochenodeoxycholic Acid co-treated with Deoxycholic Acid co-treated with Chenodeoxycholic Acid co-treated with Glycodeoxycholic Acid co-treated with Glycocholic Acid co-treated with Acetaminophen] results in increased expression of MAFF mRNA (PMID 33819548)
- [Dietary Carbohydrates co-treated with Acetaminophen] results in decreased expression of MAL mRNA (PMID 17093179)
- [Glycochenodeoxycholic Acid co-treated with Deoxycholic Acid co-treated with Chenodeoxycholic Acid co-treated with Glycodeoxycholic Acid co-treated with Glycocholic Acid co-treated with Acetaminophen] results in increased expression of MAP2K2 mRNA (PMID 33819548)
- [Glycochenodeoxycholic Acid co-treated with Deoxycholic Acid co-treated with Chenodeoxycholic Acid co-treated with Glycodeoxycholic Acid co-treated with Glycocholic Acid co-treated with Acetaminophen] results in decreased expression of MAP2K6 mRNA (PMID 33819548)
- [Glycochenodeoxycholic Acid co-treated with Deoxycholic Acid co-treated with Chenodeoxycholic Acid co-treated with Glycodeoxycholic Acid co-treated with Glycocholic Acid co-treated with Acetaminophen] results in decreased expression of MAP3K5 mRNA (PMID 33819548)
- MAP7D1 gene polymorphism affects the susceptibility to Acetaminophen (PMID 26104854)
- Acetaminophen inhibits the reaction [Doxorubicin results in increased phosphorylation of and results in increased activity of MAPK1 protein] (PMID 17526808)
- Acetaminophen results in decreased phosphorylation of and results in decreased activity of MAPK1 protein (PMID 17526808)
- caffeic acid inhibits the reaction [Acetaminophen results in increased phosphorylation of MAPK1 protein] (PMID 27720869)
- Chlorogenic Acid promotes the reaction [Acetaminophen results in increased phosphorylation of MAPK1 protein] (PMID 29136249)
- Acetaminophen inhibits the reaction [Doxorubicin results in increased phosphorylation of and results in increased activity of MAPK3 protein] (PMID 17526808)
- Acetaminophen results in decreased phosphorylation of and results in decreased activity of MAPK3 protein (PMID 17526808)
- caffeic acid inhibits the reaction [Acetaminophen results in increased phosphorylation of MAPK3 protein] (PMID 27720869)
- Chlorogenic Acid promotes the reaction [Acetaminophen results in increased phosphorylation of MAPK3 protein] (PMID 29136249)
- Acetaminophen results in increased phosphorylation of and affects the activity of MAPK8 protein (PMID 17185352)
- N-acetylsphingosine promotes the reaction [Acetaminophen results in increased phosphorylation of MAPK8 protein] (PMID 33959992)
- oltipraz inhibits the reaction [Acetaminophen results in increased phosphorylation of MAPK8 protein] (PMID 33959992)
- pyrazolanthrone inhibits the reaction [Acetaminophen results in increased phosphorylation of MAPK8 protein] (PMID 33959992)
- [Glycochenodeoxycholic Acid co-treated with Deoxycholic Acid co-treated with Chenodeoxycholic Acid co-treated with Glycodeoxycholic Acid co-treated with Glycocholic Acid co-treated with Acetaminophen] results in increased expression of MAPKAPK3 mRNA (PMID 33819548)
- [Glycochenodeoxycholic Acid co-treated with Deoxycholic Acid co-treated with Chenodeoxycholic Acid co-treated with Glycodeoxycholic Acid co-treated with Glycocholic Acid co-treated with Acetaminophen] results in decreased expression of MGST1 mRNA (PMID 33819548)
- [Glycochenodeoxycholic Acid co-treated with Deoxycholic Acid co-treated with Chenodeoxycholic Acid co-treated with Glycodeoxycholic Acid co-treated with Glycocholic Acid co-treated with Acetaminophen] results in decreased expression of MGST2 mRNA (PMID 33819548)
- MIF4GD gene polymorphism affects the susceptibility to Acetaminophen (PMID 26104854)
- Acetaminophen results in decreased expression of and results in increased secretion of MIR122 mRNA (PMID 29067470)
- Acetylcysteine inhibits the reaction [Acetaminophen results in increased expression of MIR1247 mRNA] (PMID 25092309)
- Acetaminophen results in decreased expression of and results in increased secretion of MIR194-2 mRNA (PMID 29067470)
- MIR19B1 inhibits the reaction [Acetaminophen results in increased expression of SIRT1 protein] (PMID 31077331)
- MIR224 mRNA results in decreased susceptibility to Acetaminophen (PMID 29067470)
- Acetylcysteine inhibits the reaction [Acetaminophen results in increased expression of MIR23B mRNA] (PMID 25092309)
- Acetylcysteine inhibits the reaction [Acetaminophen results in increased expression of MIR28 mRNA] (PMID 25092309)
- Acetaminophen results in increased expression of and results in increased secretion of MIR320A mRNA (PMID 29067470)
- MIR320A mRNA results in decreased susceptibility to Acetaminophen (PMID 29067470)
- Acetaminophen results in increased expression of and results in increased secretion of MIR449A mRNA (PMID 29067470)
- MIR449A mRNA results in decreased susceptibility to Acetaminophen (PMID 29067470)
- Acetylcysteine inhibits the reaction [Acetaminophen results in increased expression of MIR4524A mRNA] (PMID 25092309)
- Acetaminophen results in increased expression of and results in increased secretion of MIR877 mRNA (PMID 29067470)
- MIR877 mRNA results in decreased susceptibility to Acetaminophen (PMID 29067470)
- [Glycochenodeoxycholic Acid co-treated with Deoxycholic Acid co-treated with Chenodeoxycholic Acid co-treated with Glycodeoxycholic Acid co-treated with Glycocholic Acid co-treated with Acetaminophen] results in decreased expression of MLKL mRNA (PMID 33819548)
- MLLT6 gene polymorphism affects the susceptibility to Acetaminophen (PMID 26104854)
- [Acetaminophen co-treated with Glycochenodeoxycholic Acid co-treated with Deoxycholic Acid co-treated with Chenodeoxycholic Acid co-treated with Glycodeoxycholic Acid co-treated with Glycocholic Acid] results in increased expression of MMP10 mRNA (PMID 34589561)
- [Glycochenodeoxycholic Acid co-treated with Deoxycholic Acid co-treated with Chenodeoxycholic Acid co-treated with Glycodeoxycholic Acid co-treated with Glycocholic Acid co-treated with Acetaminophen] results in decreased expression of MMUT mRNA (PMID 33819548)
- [Dietary Carbohydrates co-treated with Acetaminophen] results in decreased expression of MOAP1 mRNA (PMID 17093179)
- [Acetaminophen co-treated with Lipopolysaccharides] results in increased expression of MRPL10 mRNA (PMID 31059760)
- [Acetaminophen co-treated with Lipopolysaccharides] results in decreased expression of MRPL11 mRNA (PMID 31059760)
- [Acetaminophen co-treated with Lipopolysaccharides] results in decreased expression of MRPL12 mRNA (PMID 31059760)
- [Acetaminophen co-treated with Lipopolysaccharides] results in decreased expression of MRPL13 mRNA (PMID 31059760)
- [Acetaminophen co-treated with Lipopolysaccharides] results in decreased expression of MRPL14 mRNA (PMID 31059760)
- [Acetaminophen co-treated with Lipopolysaccharides] results in decreased expression of MRPL16 mRNA (PMID 31059760)
- [Acetaminophen co-treated with Lipopolysaccharides] affects the expression of MRPL17 mRNA (PMID 31059760)
- [Acetaminophen co-treated with Lipopolysaccharides] results in decreased expression of MRPL20 mRNA (PMID 31059760)
- [Acetaminophen co-treated with Lipopolysaccharides] results in decreased expression of MRPL21 mRNA (PMID 31059760)
- [Acetaminophen co-treated with Lipopolysaccharides] results in decreased expression of MRPL23 mRNA (PMID 31059760)
- [Acetaminophen co-treated with Lipopolysaccharides] results in decreased expression of MRPL24 mRNA (PMID 31059760)
- [Acetaminophen co-treated with Lipopolysaccharides] results in increased expression of MRPL30 mRNA (PMID 31059760)
- [Acetaminophen co-treated with Lipopolysaccharides] results in decreased expression of MRPL32 mRNA (PMID 31059760)
- [Acetaminophen co-treated with Lipopolysaccharides] results in decreased expression of MRPL33 mRNA (PMID 31059760)
- [Acetaminophen co-treated with Lipopolysaccharides] results in decreased expression of MRPL34 mRNA (PMID 31059760)
- [Acetaminophen co-treated with Lipopolysaccharides] results in decreased expression of MRPL36 mRNA (PMID 31059760)
- [Acetaminophen co-treated with Lipopolysaccharides] results in decreased expression of MRPL37 mRNA (PMID 31059760)
- [Acetaminophen co-treated with Lipopolysaccharides] results in decreased expression of MRPL39 mRNA (PMID 31059760)
- [Acetaminophen co-treated with Lipopolysaccharides] results in decreased expression of MRPL4 mRNA (PMID 31059760)
- [Acetaminophen co-treated with Lipopolysaccharides] results in decreased expression of MRPL40 mRNA (PMID 31059760)
- [Acetaminophen co-treated with Lipopolysaccharides] results in decreased expression of MRPL41 mRNA (PMID 31059760)
- [Acetaminophen co-treated with Lipopolysaccharides] results in decreased expression of MRPL43 mRNA (PMID 31059760)
- [Acetaminophen co-treated with Lipopolysaccharides] results in decreased expression of MRPL45 mRNA (PMID 31059760)
- [Acetaminophen co-treated with Lipopolysaccharides] results in decreased expression of MRPL46 mRNA (PMID 31059760)
- [Acetaminophen co-treated with Lipopolysaccharides] results in decreased expression of MRPL47 mRNA (PMID 31059760)
- [Acetaminophen co-treated with Lipopolysaccharides] results in decreased expression of MRPL51 mRNA (PMID 31059760)
- [Acetaminophen co-treated with Lipopolysaccharides] results in decreased expression of MRPL52 mRNA (PMID 31059760)
- [Acetaminophen co-treated with Lipopolysaccharides] results in decreased expression of MRPL53 mRNA (PMID 31059760)
- [Acetaminophen co-treated with Lipopolysaccharides] results in decreased expression of MRPL54 mRNA (PMID 31059760)
- [Acetaminophen co-treated with Lipopolysaccharides] results in increased expression of MRPS10 mRNA (PMID 31059760)
- [Acetaminophen co-treated with Lipopolysaccharides] results in decreased expression of MRPS12 mRNA (PMID 31059760)
- [Acetaminophen co-treated with Lipopolysaccharides] results in increased expression of MRPS14 mRNA (PMID 31059760)
- [Acetaminophen co-treated with Lipopolysaccharides] results in decreased expression of MRPS15 mRNA (PMID 31059760)
- [Acetaminophen co-treated with Lipopolysaccharides] results in increased expression of MRPS16 mRNA (PMID 31059760)
- [Acetaminophen co-treated with Lipopolysaccharides] results in decreased expression of MRPS18A mRNA (PMID 31059760)
- [Acetaminophen co-treated with Lipopolysaccharides] results in decreased expression of MRPS18B mRNA (PMID 31059760)
- [Acetaminophen co-treated with Lipopolysaccharides] results in decreased expression of MRPS18C mRNA (PMID 31059760)
- [Acetaminophen co-treated with Lipopolysaccharides] results in decreased expression of MRPS21 mRNA (PMID 31059760)
- [Acetaminophen co-treated with Lipopolysaccharides] results in decreased expression of MRPS22 mRNA (PMID 31059760)
- [Acetaminophen co-treated with Lipopolysaccharides] results in decreased expression of MRPS23 mRNA (PMID 31059760)
- [Acetaminophen co-treated with Lipopolysaccharides] results in decreased expression of MRPS24 mRNA (PMID 31059760)
- MRPS26 gene polymorphism affects the susceptibility to Acetaminophen (PMID 26104854)
- [Acetaminophen co-treated with Lipopolysaccharides] results in decreased expression of MRPS27 mRNA (PMID 31059760)
- [Acetaminophen co-treated with Lipopolysaccharides] results in increased expression of MRPS31 mRNA (PMID 31059760)
- [Acetaminophen co-treated with Lipopolysaccharides] results in decreased expression of MRPS33 mRNA (PMID 31059760)
- [Acetaminophen co-treated with Lipopolysaccharides] results in decreased expression of MRPS34 mRNA (PMID 31059760)
- [Acetaminophen co-treated with Lipopolysaccharides] results in decreased expression of MRPS35 mRNA (PMID 31059760)
- [Acetaminophen co-treated with Lipopolysaccharides] results in increased expression of MRPS6 mRNA (PMID 31059760)
- [Acetaminophen co-treated with Lipopolysaccharides] results in decreased expression of MRPS7 mRNA (PMID 31059760)
- Acetylcysteine inhibits the reaction [Acetaminophen results in increased expression of MSH2 mRNA] (PMID 33971260)
- [Acetaminophen co-treated with Lipopolysaccharides] results in increased expression of MTERF3 mRNA (PMID 31059760)
- MTMR9 gene polymorphism affects the susceptibility to Acetaminophen (PMID 26104854)
- [Glycochenodeoxycholic Acid co-treated with Deoxycholic Acid co-treated with Chenodeoxycholic Acid co-treated with Glycodeoxycholic Acid co-treated with Glycocholic Acid co-treated with Acetaminophen] results in decreased expression of MTTP mRNA (PMID 33819548)
- MYADM gene polymorphism affects the susceptibility to Acetaminophen (PMID 26104854)
- MYD88 gene polymorphism affects the susceptibility to Acetaminophen (PMID 26104854)
- MYDGF gene polymorphism affects the susceptibility to Acetaminophen (PMID 26104854)
- MYL6B gene polymorphism affects the susceptibility to Acetaminophen (PMID 26104854)
- NANS gene polymorphism affects the susceptibility to Acetaminophen (PMID 26104854)
- [Acetaminophen co-treated with Lipopolysaccharides] results in increased expression of NARS2 mRNA (PMID 31059760)
- NCOA6 protein promotes the reaction [NR1I3 protein results in increased susceptibility to Acetaminophen] (PMID 15764585)
- [Acetaminophen co-treated with Lipopolysaccharides] results in decreased expression of ND4 mRNA (PMID 31059760)
- [Acetaminophen co-treated with Lipopolysaccharides] results in decreased expression of NDUFA1 mRNA (PMID 31059760)
- [Acetaminophen co-treated with Lipopolysaccharides] results in decreased expression of NDUFA11 mRNA (PMID 31059760)
- [Acetaminophen co-treated with Lipopolysaccharides] results in decreased expression of NDUFA12 mRNA (PMID 31059760)
- [Acetaminophen co-treated with Lipopolysaccharides] results in decreased expression of NDUFA3 mRNA (PMID 31059760)
- [Acetaminophen co-treated with Lipopolysaccharides] results in decreased expression of NDUFA5 mRNA (PMID 31059760)
- [Acetaminophen co-treated with Lipopolysaccharides] results in decreased expression of NDUFA6 mRNA (PMID 31059760)
- [Acetaminophen co-treated with Lipopolysaccharides] results in decreased expression of NDUFA7 mRNA (PMID 31059760)
- [Acetaminophen co-treated with Lipopolysaccharides] results in increased expression of NDUFA8 mRNA (PMID 31059760)
- [Acetaminophen co-treated with Lipopolysaccharides] results in decreased expression of NDUFAB1 mRNA (PMID 31059760)
- [Acetaminophen co-treated with Lipopolysaccharides] results in increased expression of NDUFAF2 mRNA (PMID 31059760)
- [Acetaminophen co-treated with Lipopolysaccharides] results in decreased expression of NDUFAF3 mRNA (PMID 31059760)
- [Acetaminophen co-treated with Lipopolysaccharides] results in decreased expression of NDUFAF5 mRNA (PMID 31059760)
